Reaction: ergosteryl 3-beta-D-glucoside + H2O = D-glucose + ergosterol
Mass and charge balanced.
Compounds:
- ergosteryl 3-beta-D-glucoside (MNXM1106968; chebi:52973), C34H54O6, charge 0, SMILES CC(C)[C@@H](C)/C=C/[C@@H](C)[C@H]1CC[C@H]2C3=CC=C4C[C@@H](O[C@@H]5O[C@H](CO)[C@@H](O)[C@H](O)[C@H]5O)CC[C@]4(C)[C@H]3CC[C@]12C
- H2O (WATER; mnx:WATER), H2O, charge 0, SMILES [H]O[H]
- D-glucose (MNXM1364061; chebi:4167), C6H12O6, charge 0, SMILES OC[C@H]1OC(O)[C@H](O)[C@@H](O)[C@@H]1O
- ergosterol (MNXM741449; chebi:16933), C28H44O, charge 0, SMILES CC(C)[C@@H](C)/C=C/[C@@H](C)[C@H]1CC[C@H]2C3=CC=C4C[C@@H](O)CC[C@]4(C)[C@H]3CC[C@]12C

The same reaction in each source database:
- MetaCyc: ergosterol 3-O-beta-D-glucoside + H2O => ergosterol + D-glucopyranose
- Rhea: ergosteryl 3-beta-D-glucoside + H2O = ergosterol + D-glucose
- ModelSEED: H2O + O-glucosyl-ergosterol = D-Glucose + Ergosterol

Names: steryl-beta-glucosidase
EC numbers: 3.2.1.104 (steryl-beta-glucosidase)
Source identifiers: MetaCyc RXN3O-9782, Rhea 24640, ModelSEED rxn45826
MetaNetX MNXR166364
